The consequences of tricarboxylic acid (TCA) cycle disruption in pheochromocytomas and paragangliomas (PPGL)
Pheochromocytomas and Paragangliomas: Bypassing Cellular Respiration. Alberto Cascón, et al. Cancers (Basel). 2019 May;11(5):683. PMC6562521, Figure 2

Schematic representation of the consequences of tricarboxylic acid (TCA) cycle disruption in pheochromocytomas and paragangliomas (PPGL). Upon disruption of the activity of pivotal TCA cycle enzymes, there is an accumulation of metabolites (i.e., succinate, fumarate, D2HG and L2HG). Their efflux from the mitochondria to the cytosol and their subsequent competition with α-ketoglutarate lead to the inhibition of α-ketoglutarate-dependent dioxygenases involved in DNA and histone demethylation, regulation of HIF, and homologous recombination. As a result, different mechanisms are proposed as the cause of tumorigenesis in PPGL: aberrant global hypermethylation (CIMP), activation of the HIF pathway and decreased DNA repair. Finally, different therapeutic options may target each altered pathway: demethylating agents, HIF inhibitors, and poly-(ADP-ribose)-polymerase (PARP) inhibitors, respectively. D2HG: D-2-hydroxyglutarate; L2HG: L-2-hydroxyglutarate; TET: ten-eleven translocation DNA hydroxylase; JMJ: Jumonji; KDM: histone lysine demethylase; PHDs: prolyl hydroxylase domain-containing proteins; HIF: hypoxia-inducible factor; CIMP: CpG island methylation phenotype.
